One subsystem of hp26695 (BioModels MODEL2404260001), a genome-scale metabolic model of an unnamed organism: 52 reactions and 32 genes.
The model assigns no subsystems; reactions are grouped by the KEGG pathway of their KEGG reaction, so a group may be only a fragment of its pathway.

1. Deoxyadenylate kinase, EC 2.7.4.11, 2.7.4.3
   DAMP + ATP C10H12N5O13P3 + H+ <=> DADP C10H12N5O9P2 + ADP C10H12N5O10P2  (cytosol)
   Genes: adk [HP0618]
   KEGG R01547

2. Nucleoside-diphosphate kinase (ATP:dADP), EC 2.7.4.6
   ATP C10H12N5O13P3 + DADP C10H12N5O9P2 <=> ADP C10H12N5O10P2 + DATP C10H12N5O12P3  (cytosol)
   Genes: ndk [HP0198] or adk [HP0618]
   KEGG R01137

3. Adenylyl-sulfate kinase, EC 2.7.1.25
   Adenosine 5'-phosphosulfate + ATP C10H12N5O13P3 => 3'-Phosphoadenylyl sulfate + ADP C10H12N5O10P2 + H+  (cytosol)
   KEGG R00509

4. Adenylosuccinate lyase, EC 4.3.2.2
   (S)-2-[5-Amino-1-(5-phospho-D-ribosyl)imidazole-4-carboxamido]succinate <=> 5-Amino-1-(5-Phospho-D-ribosyl)imidazole-4-carboxamide + Fumarate  (cytosol)
   Genes: purB [HP1112]
   KEGG R04559

5. Adenylsuccinate lyase, EC 4.3.2.2
   N6-(1,2-Dicarboxyethyl)-AMP <=> Fumarate + AMP  (cytosol)
   Genes: purB [HP1112]
   KEGG R01083

6. Adenylate kinase, EC 2.7.4.3
   AMP + ATP C10H12N5O13P3 + H+ <=> 2 ADP C10H12N5O10P2  (cytosol)
   Genes: adk [HP0618]
   KEGG R00127

7. Nucleoside-diphosphate kinase (ATP:GDP), EC 2.7.4.6
   ATP C10H12N5O13P3 + GDP C10H12N5O11P2 <=> ADP C10H12N5O10P2 + GTP C10H12N5O14P3  (cytosol)
   Genes: ndk [HP0198] or adk [HP0618]
   KEGG R00330

8. Phosphoribosylglycinamide synthase, EC 6.3.4.13
   5-Phospho-beta-D-ribosylamine + ATP C10H12N5O13P3 + Glycine => N1-(5-Phospho-D-ribosyl)glycinamide + ADP C10H12N5O10P2 + H+ + Phosphate  (cytosol)
   Genes: purD [HP1218]
   KEGG R04144

9. Urease, EC 3.5.1.5
   H2O + 2 H+ + Urea => CO2 + 2 Ammonium  (cytosol)
   Genes: ureH [HP0067] and ureG [HP0068] and ureF [HP0069] and ureE [HP0070] and ureI [HP0071] and ureB [HP0072] and ureA [HP0073]
   KEGG R00131

10. Ribonucleoside-diphosphate reductase (ADP), EC 1.17.4.1
   ADP C10H12N5O10P2 + Reduced thioredoxin => DADP C10H12N5O9P2 + H2O + Oxidized thioredoxin  (cytosol)
   Genes: nrdA [HP0680] and nrdB [HP0364]
   KEGG R02017

11. Ribonucleoside-diphosphate reductase (GDP), EC 1.17.4.1
   GDP C10H12N5O11P2 + Reduced thioredoxin => DGDP C10H12N5O10P2 + H2O + Oxidized thioredoxin  (cytosol)
   Genes: nrdA [HP0680] and nrdB [HP0364]
   KEGG R02019

12. Deoxyguanylate kinase (dGMP:ATP), EC 2.7.4.12, 2.7.4.8
   DGMP + ATP C10H12N5O13P3 + H+ <=> DGDP C10H12N5O10P2 + ADP C10H12N5O10P2  (cytosol)
   Genes: gmk [HP0321]
   KEGG R02090

13. Nucleoside-diphosphate kinase (ATP:dGDP), EC 2.7.4.6
   ATP C10H12N5O13P3 + DGDP C10H12N5O10P2 <=> ADP C10H12N5O10P2 + DGTP C10H12N5O13P3  (cytosol)
   Genes: ndk [HP0198] or adk [HP0618]
   KEGG R01857

14. Nucleoside triphosphate pyrophosphorylase (dgtp), EC 3.6.1.-, 3.6.1.19
   H2O + DGTP C10H12N5O13P3 => Diphosphate + 2 H+ + DGMP  (cytosol)
   Genes: HP1240
   KEGG R01855

15. 5'-nucleotidase (dGMP), EC 3.1.3.5
   DGMP + H2O => Deoxyguanosine + Phosphate  (cytosol)
   Genes: surE [HP0930]
   KEGG R01968

16. Purine-nucleoside phosphorylase (Deoxyguanosine), EC 2.4.2.1, 2.4.2.4
   Deoxyguanosine + Phosphate <=> 2-Deoxy-D-ribose 1-phosphate + Guanine  (cytosol)
   Genes: deoD [HP1178]
   KEGG R01969

17. Purine-nucleoside phosphorylase (Deoxyadenosine), EC 2.4.2.1
   Deoxyadenosine + Phosphate <=> 2-Deoxy-D-ribose 1-phosphate + Adenine  (cytosol)
   Genes: deoD [HP1178]
   KEGG R02557

18. Purine-nucleoside phosphorylase (Deoxyinosine), EC 2.4.2.1, 2.4.2.4
   Deoxyinosine + Phosphate <=> 2-Deoxy-D-ribose 1-phosphate + Hypoxanthine  (cytosol)
   Genes: deoD [HP1178]
   KEGG R02748

19. Hypoxanthine phosphoribosyltransferase (Hypoxanthine), EC 2.4.2.8
   Hypoxanthine + 5-Phospho-alpha-D-ribose 1-diphosphate => IMP + Diphosphate + H+  (cytosol)
   Genes: HP0735
   KEGG R01132

20. Adenylosuccinate synthase, EC 6.3.4.4
   L-Aspartate + GTP C10H12N5O14P3 + IMP => GDP C10H12N5O11P2 + N6-(1,2-Dicarboxyethyl)-AMP + 2 H+ + Phosphate  (cytosol)
   Genes: purA [HP0255]
   KEGG R01135

21. IMP dehydrogenase, EC 1.1.1.205
   H2O + IMP + NAD+ => H+ + NADH + Xanthosine 5'-phosphate  (cytosol)
   Genes: guaB [HP0829]
   KEGG R01130

22. GMP synthase, EC 6.3.5.2
   Xanthosine 5'-phosphate + ATP C10H12N5O13P3 + L-Glutamine + H2O => AMP + L-Glutamate + GMP + 3 H+ + Diphosphate  (cytosol)
   Genes: guaA [HP0409]
   KEGG R01231

23. Guanylate kinase (GMP:ATP), EC 2.7.4.8
   GMP + ATP C10H12N5O13P3 + H+ <=> ADP C10H12N5O10P2 + GDP C10H12N5O11P2  (cytosol)
   Genes: gmk [HP0321]
   KEGG R00332

24. GMP reductase, EC 1.6.6.8, 1.7.1.7
   GMP + 2 H+ + NADPH => IMP + NADP+ + Ammonium  (cytosol)
   Genes: guaC [HP0854]
   KEGG R01134

25. 5'-nucleotidase (IMP), EC 3.1.3.5, 3.1.3.99
   H2O + IMP => Inosine + Phosphate  (cytosol)
   Genes: surE [HP0930]
   KEGG R01126

26. Purine-nucleoside phosphorylase (Inosine), EC 2.4.2.1, 2.4.2.15
   Inosine + Phosphate <=> Hypoxanthine + Alpha-D-Ribose 1-phosphate  (cytosol)
   Genes: deoD [HP1178]
   KEGG R01863

27. Phosphopentomutase, EC 5.4.2.2, 5.4.2.7
   Alpha-D-Ribose 1-phosphate <=> Alpha-D-Ribose 5-phosphate  (cytosol)
   Genes: deoB [HP1179]
   KEGG R01057

28. Phosphoribosylpyrophosphate synthetase, EC 2.7.6.1
   ATP C10H12N5O13P3 + Alpha-D-Ribose 5-phosphate <=> AMP + H+ + 5-Phospho-alpha-D-ribose 1-diphosphate  (cytosol)
   Genes: prs [HP0742]
   KEGG R01049

29. Adenine phosphoribosyltransferase, EC 2.4.2.7, 2.4.2.8
   Adenine + 5-Phospho-alpha-D-ribose 1-diphosphate => AMP + Diphosphate + H+  (cytosol)
   Genes: apt [HP0572]
   KEGG R00190

30. Guanine phosphoribosyltransferase, EC 2.4.2.22, 2.4.2.7, 2.4.2.8
   Guanine + 5-Phospho-alpha-D-ribose 1-diphosphate => GMP + Diphosphate + H+  (cytosol)
   Genes: HP0735
   KEGG R01229

31. 5'-nucleotidase (GMP), EC 3.1.3.5
   GMP + H2O => Guanosine + Phosphate  (cytosol)
   Genes: surE [HP0930]
   KEGG R01227

32. Purine-nucleoside phosphorylase (Guanosine), EC 2.4.2.1, 2.4.2.15
   Guanosine + Phosphate <=> Guanine + Alpha-D-Ribose 1-phosphate  (cytosol)
   Genes: deoD [HP1178]
   KEGG R02147

33. Purine-nucleoside phosphorylase (Adenosine), EC 2.4.2.1
   Adenosine + Phosphate <=> Adenine + Alpha-D-Ribose 1-phosphate  (cytosol)
   Genes: deoD [HP1178]
   KEGG R01561

34. Adenine deaminase, EC 3.5.4.2
   Adenine + H2O + H+ => Hypoxanthine + Ammonium  (cytosol)
   KEGG R01244

35. Purine-nucleoside phosphorylase (Xanthosine), EC 2.4.2.-, 2.4.2.1
   Xanthosine + Phosphate <=> Alpha-D-Ribose 1-phosphate + Xanthine  (cytosol)
   Genes: deoD [HP1178]
   KEGG R02297

36. Xanthine phosphoribosyltransferase, EC 2.4.2.22, 2.4.2.8
   Xanthine + 5-Phospho-alpha-D-ribose 1-diphosphate => Diphosphate + Xanthosine 5'-phosphate + H+  (cytosol)
   Genes: HP0735
   KEGG R02142

37. 5'-nucleotidase (XMP), EC 3.1.3.5
   H2O + Xanthosine 5'-phosphate => Phosphate + Xanthosine  (cytosol)
   Genes: surE [HP0930]
   KEGG R02719

38. 1-(5'-Phosphoribosyl)-5-amino-4-imidazolecarboxamide:pyrophosphate phosphoribosyltransferase, EC 2.4.2.7
   5 Amino 4 imidazolecarboxyamide + 5-Phospho-alpha-D-ribose 1-diphosphate => 5-Amino-1-(5-Phospho-D-ribosyl)imidazole-4-carboxamide + Diphosphate + H+  (cytosol)
   Genes: apt [HP0572]
   KEGG R04378

39. GTP diphosphokinase, EC 2.7.6.5
   ATP C10H12N5O13P3 + GTP C10H12N5O14P3 <=> AMP + Guanosine 3'-diphosphate 5'-triphosphate + 2 H+  (cytosol)
   Genes: HP0775
   KEGG R00429

40. Guanosine-5'-triphosphate,3'-diphosphate diphosphatase, EC 3.6.1.11, 3.6.1.40
   Guanosine 3'-diphosphate 5'-triphosphate + H2O <=> H+ + Phosphate + Guanosine 3',5'-bis(diphosphate)  (cytosol)
   Genes: HP0278
   KEGG R03409

41. Guanosine-3',5'-bis(diphosphate) 3'-diphosphatase, EC 3.1.7.2
   Guanosine 3',5'-bis(diphosphate) + H2O <=> GDP C10H12N5O11P2 + Diphosphate  (cytosol)
   Genes: HP0775
   KEGG R00336

42. 5'-nucleotidase (AMP), EC 3.1.3.5
   AMP + H2O => Adenosine + Phosphate  (cytosol)
   Genes: surE [HP0930]
   KEGG R00183

43. Adenosine deaminase, EC 3.5.4.4
   Adenosine + H2O + H+ => Inosine + Ammonium  (cytosol)
   Genes: HP0267
   KEGG R01560

44. 5'-nucleotidase (dAMP), EC 3.1.3.5
   DAMP + H2O => Deoxyadenosine + Phosphate  (cytosol)
   Genes: surE [HP0930]
   KEGG R02088

45. Deoxyadenosine deaminase, EC 3.5.4.4
   Deoxyadenosine + H2O + H+ => Deoxyinosine + Ammonium  (cytosol)
   Genes: HP0267
   KEGG R02556

46. 2',3'-cyclic-nucleotide phosphodiesterase (AMP) (periplasm), EC 3.1.4.16
   2',3'-Cyclic AMP + H2O => 3 AMP + H+  (periplasm)
   Genes: HP0104
   KEGG R03537

47. 3'-nucleotidase (AMP) (periplasm), EC 3.1.3.6
   3 AMP + H2O => Adenosine + Phosphate  (periplasm)
   Genes: HP0104
   KEGG R01562

48. 2',3'-cyclic-nucleotide phosphodiesterase (GMP) (periplasm), EC 3.1.4.16
   2',3'-Cyclic GMP + H2O => Guanosine 3 phosphate + H+  (periplasm)
   Genes: HP0104
   KEGG R05135

49. 3'-nucleotidase (GMP) (periplasm), EC 3.1.3.6
   Guanosine 3 phosphate + H2O => Guanosine + Phosphate  (periplasm)
   Genes: HP0104
   KEGG R02148

50. Nucleoside-triphosphatase (GTP), EC 3.6.1.15, 3.6.1.5, 3.6.5.1, 3.6.5.2, 3.6.5.3, 3.6.5.4, 3.6.5.5, 3.6.5.6
   GTP C10H12N5O14P3 + H2O => GDP C10H12N5O11P2 + H+ + Phosphate  (cytosol)
   Genes: lepA [HP0355] or der [HP0834] or tuf [HP1205]
   KEGG R00335

51. Nucleoside triphosphate pyrophosphorylase (gtp), EC 3.6.1.19, 3.6.1.8
   H2O + GTP C10H12N5O14P3 => Diphosphate + 2 H+ + GMP  (cytosol)
   Genes: HP1240
   KEGG R00426

52. Nucleoside triphosphate pyrophosphorylase (atp), EC 3.6.1.8
   H2O + ATP C10H12N5O13P3 => Diphosphate + 2 H+ + AMP  (cytosol)
   Genes: HP1240
   KEGG R00087

Genes: adk, apt, purB, purA, gmk, guaC, guaA, HP0735, guaB, ndk, deoB, purD, prs, ureH, ureG, ureF, ureE, ureI, ureB, ureA, deoD, nrdA, nrdB, HP0775, HP0278, surE, HP0104, HP0267, lepA, der, tuf, HP1240

Subsystem: Purine metabolism